Organism: Homo sapiens
Source: CORUM
Cell line: skeletal muscle, fibroblasts
Purification: two hybrid; coimmunoprecipitation; far western blotting
Reference: PMID 15159419

Subunits (2):
- ACTN1 (actinin alpha 1): Alpha-actinin-1
- PARVB (parvin beta): Beta-parvin

Complex: ACTN1-PARVB complex
Affixin interacts with alpha-actinin and mediates integrin signaling for reorganization of F-actin induced by initial cell–substrate interaction.
Synonyms: Affixin-actinin(alpha) complex
Functions: integrin-mediated signaling pathway; actin cytoskeleton
